CoQ-cytochrome c reductase-Mitochondrial respiratory chain complex III
Type: complex
Organism: Homo sapiens
Identifier: SIGNOR-C279
Members: UQCRQ, UQCR11, MT-CYB, UQCRH, CYC1, UQCRB, UQCRC2, UQCRC1, UQCRFS1, UQCR10

Curated causal relations that act on it:
LETM1 (Mitochondrial proton/calcium exchanger protein) up-regulates CoQ-cytochrome c reductase-Mitochondrial respiratory chain complex III (complex) (indirect).
  Evidence (PMID 18628306; Homo sapiens, HeLa cell): LETM1 knockdown obviously reduced the formation of the supercomplexes (Fig. 5C, arrowhead). Complexes I and IV failed to form, and the assembly of complex III was significantly decreased. By contrast, the assembly of complex II (succinate dehydrogenase) and complex V (ATP synthase) – which are not proton pumps – was unaffected.

iron-sulfur cluster (small molecule) up-regulates the activity of CoQ-cytochrome c reductase-Mitochondrial respiratory chain complex III (complex) by chemical activation.
  Evidence (PMID 26083061): Respiratory chain complexes I–III depend on Fe-S clusters for function

Inner_mitochondrial_membrane (complex: phosphatidylethanolamine, cardiolipin, phosphatidylcholine) up-regulates CoQ-cytochrome c reductase-Mitochondrial respiratory chain complex III (complex) by relocalization.
  Evidence (PMID 25627476; Homo sapiens): One of the main functions of the IMM is the housing of proteins that make up the electron transport chain (ETC) which ultimately produces ATP.

CYC1 (Cytochrome c1, heme protein, mitochondrial) is a component of CoQ-cytochrome c reductase-Mitochondrial respiratory chain complex III (complex).
  Evidence (PMID 30030361): Complex III (EC 1.10.2.2) or quinol-cytochrome c reductase performs electron transfer coupled to proton pumping using the 'Q-cycle' mechanism [79,80]. Structurally, it is a tightly bound symmetrical dimer (cIII2), being each 'monomer' composed of three catalytic core (MT-CYB, CYC1 and UQCRFS1) and seven supernumerary subunits

MT-CYB (Cytochrome b) is a component of CoQ-cytochrome c reductase-Mitochondrial respiratory chain complex III (complex).
  Evidence (PMID 30030361): Complex III (EC 1.10.2.2) or quinol-cytochrome c reductase performs electron transfer coupled to proton pumping using the 'Q-cycle' mechanism [79,80]. Structurally, it is a tightly bound symmetrical dimer (cIII2), being each 'monomer' composed of three catalytic core (MT-CYB, CYC1 and UQCRFS1) and seven supernumerary subunits

UQCR10 (Cytochrome b-c1 complex subunit 9) is a component of CoQ-cytochrome c reductase-Mitochondrial respiratory chain complex III (complex).
  Evidence (PMID 30030361): Complex III (EC 1.10.2.2) or quinol-cytochrome c reductase performs electron transfer coupled to proton pumping using the 'Q-cycle' mechanism [79,80]. Structurally, it is a tightly bound symmetrical dimer (cIII2), being each 'monomer' composed of three catalytic core (MT-CYB, CYC1 and UQCRFS1) and seven supernumerary subunits

UQCR11 (Cytochrome b-c1 complex subunit 10) is a component of CoQ-cytochrome c reductase-Mitochondrial respiratory chain complex III (complex).
  Evidence (PMID 30030361): Complex III (EC 1.10.2.2) or quinol-cytochrome c reductase performs electron transfer coupled to proton pumping using the 'Q-cycle' mechanism [79,80]. Structurally, it is a tightly bound symmetrical dimer (cIII2), being each 'monomer' composed of three catalytic core (MT-CYB, CYC1 and UQCRFS1) and seven supernumerary subunits

UQCRB (Cytochrome b-c1 complex subunit 7) is a component of CoQ-cytochrome c reductase-Mitochondrial respiratory chain complex III (complex).
  Evidence (PMID 30030361): Complex III (EC 1.10.2.2) or quinol-cytochrome c reductase performs electron transfer coupled to proton pumping using the 'Q-cycle' mechanism [79,80]. Structurally, it is a tightly bound symmetrical dimer (cIII2), being each 'monomer' composed of three catalytic core (MT-CYB, CYC1 and UQCRFS1) and seven supernumerary subunits

UQCRC1 (Cytochrome b-c1 complex subunit 1, mitochondrial) is a component of CoQ-cytochrome c reductase-Mitochondrial respiratory chain complex III (complex).
  Evidence (PMID 30030361): Complex III (EC 1.10.2.2) or quinol-cytochrome c reductase performs electron transfer coupled to proton pumping using the 'Q-cycle' mechanism [79,80]. Structurally, it is a tightly bound symmetrical dimer (cIII2), being each 'monomer' composed of three catalytic core (MT-CYB, CYC1 and UQCRFS1) and seven supernumerary subunits

UQCRC2 (Cytochrome b-c1 complex subunit 2, mitochondrial) is a component of CoQ-cytochrome c reductase-Mitochondrial respiratory chain complex III (complex).
  Evidence (PMID 30030361): Complex III (EC 1.10.2.2) or quinol-cytochrome c reductase performs electron transfer coupled to proton pumping using the 'Q-cycle' mechanism [79,80]. Structurally, it is a tightly bound symmetrical dimer (cIII2), being each 'monomer' composed of three catalytic core (MT-CYB, CYC1 and UQCRFS1) and seven supernumerary subunits

UQCRFS1 (Cytochrome b-c1 complex subunit Rieske, mitochondrial) is a component of CoQ-cytochrome c reductase-Mitochondrial respiratory chain complex III (complex).
  Evidence (PMID 30030361): Complex III (EC 1.10.2.2) or quinol-cytochrome c reductase performs electron transfer coupled to proton pumping using the 'Q-cycle' mechanism [79,80]. Structurally, it is a tightly bound symmetrical dimer (cIII2), being each 'monomer' composed of three catalytic core (MT-CYB, CYC1 and UQCRFS1) and seven supernumerary subunits

UQCRH (Cytochrome b-c1 complex subunit 6, mitochondrial) is a component of CoQ-cytochrome c reductase-Mitochondrial respiratory chain complex III (complex).
  Evidence (PMID 30030361): Complex III (EC 1.10.2.2) or quinol-cytochrome c reductase performs electron transfer coupled to proton pumping using the 'Q-cycle' mechanism [79,80]. Structurally, it is a tightly bound symmetrical dimer (cIII2), being each 'monomer' composed of three catalytic core (MT-CYB, CYC1 and UQCRFS1) and seven supernumerary subunits

UQCRQ (Cytochrome b-c1 complex subunit 8) is a component of CoQ-cytochrome c reductase-Mitochondrial respiratory chain complex III (complex).
  Evidence (PMID 30030361): Complex III (EC 1.10.2.2) or quinol-cytochrome c reductase performs electron transfer coupled to proton pumping using the 'Q-cycle' mechanism [79,80]. Structurally, it is a tightly bound symmetrical dimer (cIII2), being each 'monomer' composed of three catalytic core (MT-CYB, CYC1 and UQCRFS1) and seven supernumerary subunits